Regulator: PAX6 (paired box 6)
Organism: Homo sapiens
Source: CollecTRI2
Regulator class: DNA-binding transcription factor
Content: signed links from curated resources and from text mining of abstracts (ExTRI2); counts in brackets are statements of an increase or a decrease

Activated targets (187):
- AFF3: ExTRI2; PMID 12079280
- ALDH1A1: ExTRI2 (2 up, 1 down); PMID 34954205, 30292490, 34827649
- ALDH1A3: ExTRI2; PMID 15269172
- ALDH3A1: ExTRI2, GEREDB, NTNU Curated, Pavlidis2021 (8 up, 0 down); PMID 18436815, 27818314, 21447684
- ANGPTL7: Pavlidis2021; PMID 27818314
- AQP5: ExTRI2; PMID 28649419
- ATOH1: ExTRI2, NTNU Curated; PMID 17900924, 16364898
- BARX2: ExTRI2; PMID 28649419
- BAX: ExTRI2 (2 up, 0 down); PMID 24939714, 20074565
- BCL9: Pavlidis2021 (2 up, 0 down); PMID 25184676
- BCL9L: Pavlidis2021 (2 up, 0 down); PMID 25184676
- BDNF: ExTRI2; PMID 36069979, 26525840
- BHLHE22: ExTRI2; PMID 17158062
- CAP2: ExTRI2; PMID 27617035
- CAPRIN2: ExTRI2; PMID 26177727
- CBLN1: ExTRI2 (3 up, 0 down); PMID 34111112
- CDH4: ExTRI2, GEREDB (2 up, 0 down); PMID 11718832, 9367432, 14586016
- CDKN1A: ExTRI2, Pavlidis2021 (7 up, 0 down); PMID 17157287, 28700649, 16425216, 24939714
- CDKN1C: ExTRI2, Pavlidis2021 (4 up, 0 down); PMID 17157287
- CDKN2A: ExTRI2, Pavlidis2021 (2 up, 0 down); PMID 17157287
- CDKN2D: ExTRI2, Pavlidis2021 (2 up, 0 down); PMID 17157287
- CEND1: ExTRI2; PMID 15548196
- CHD7: ExTRI2; PMID 27955690
- CLU: ExTRI2, Pavlidis2021 (2 up, 0 down); PMID 27818314, 36542318
- CORO1A: ExTRI2; PMID 17157287
- CRYAA: ExTRI2, TFactS, GEREDB, Pavlidis2021 (4 up, 0 down); PMID 15558475, 21092858, 16675956
- CRYAB: ExTRI2, GEREDB, NTNU Curated, Pavlidis2021 (5 up, 0 down); PMID 8798491, 9651402, 15020706, 15522290, 28903537
- CRYBA1: ExTRI2; PMID 12036994
- CTNND2: ExTRI2, SIGNOR, DoRothEA_A (4 up, 0 down); PMID 16973151, 20074565
- CUX1: ExTRI2; PMID 15452856
- CUX2: ExTRI2; PMID 15452856
- CXCL10 (C-X-C motif chemokine ligand 10): ExTRI2 (2 up, 0 down); PMID 32505347
- CXCR4: ExTRI2; PMID 28588695
- CYP1B1: ExTRI2 (2 up, 0 down); PMID 23376040, 35791108
- CYP26B1: ExTRI2 (3 up, 0 down); PMID 20082710
- CYP27B1: ExTRI2; PMID 12520532
- DACH1: ExTRI2 (2 up, 0 down); PMID 16024294, 11804780
- DBX1: ExTRI2; PMID 11880342
- DLL1: ExTRI2; PMID 30894800
- DMRTA1: ExTRI2, Pavlidis2021 (3 up, 0 down); PMID 26138486, 23679989
- DNAJB1: ExTRI2 (2 up, 0 down); PMID 12036994
- DSG1: ExTRI2 (3 up, 0 down); PMID 34954205
- EFNA5: ExTRI2; PMID 16510508
- EGFR: ExTRI2; PMID 31024010, 18701439
- EMX2: Pavlidis2021; PMID 26138486
- EOMES: ExTRI2, GEREDB (8 up, 2 down); PMID 19521500, 23353076, 24610119, 16979618, 17158062, 30677129, 18973570
- EPHB1: ExTRI2, Pavlidis2021; PMID 26138486, 32999322
- ETV1: ExTRI2, NTNU Curated; PMID 18307776
- EYA1: ExTRI2 (2 up, 0 down); PMID 16024294, 9006082
- FABP5: ExTRI2 (4 up, 0 down); PMID 34954205
- FABP7: ExTRI2, TRRUST (5 up, 0 down); PMID 22583899, 29984875, 16237179
- FARP1: ExTRI2; PMID 27617035
- FFAR1: ExTRI2 (3 up, 0 down); PMID 22778220
- FLG: Pavlidis2021; PMID 27818314
- FOXA2: ExTRI2; PMID 22911885
- FOXE3: ExTRI2, GEREDB (2 up, 0 down); PMID 10890982, 17064680, 11714669, 11714668
- FOXL2: ExTRI2; PMID 10588713
- G6PC2: ExTRI2, Pavlidis2021 (2 up, 0 down); PMID 15180990, 18753309, 28377501
- GAST: ExTRI2; PMID 23940571
- GCG: ExTRI2, TRRUST, SIGNOR, NTNU Curated (65 up, 10 down); PMID 21824252, 12783165, 10506141, 11457839, 15590659, 17901057, 17263687, 14765989 and 31 more
- GCLC: ExTRI2; PMID 37398356
- GFAP: ExTRI2; PMID 26525840
- GIP: ExTRI2, Pavlidis2021 (7 up, 0 down); PMID 18593849, 23027401
- GIPR: ExTRI2, NTNU Curated (5 up, 0 down); PMID 22778220, 22403172
- GLI1: ExTRI2 (2 up, 0 down); PMID 36205257, 32209258, 29980786
- GLI3 (GLI family zinc finger 3): ExTRI2; PMID 22275805
- GLP1R: ExTRI2; PMID 22403172, 28377501
- GPBAR1: ExTRI2; PMID 22778220
- HES1: ExTRI2; PMID 16038893, 11866432
- HM13: ExTRI2; PMID 36215312
- HMOX1: ExTRI2 (4 up, 0 down); PMID 36149046
- HNF4A: ExTRI2; PMID 30191603
- HOXD4: ExTRI2, Pavlidis2021; PMID 17010333
- HPD: ExTRI2; PMID 10051657
- IFNG: ExTRI2; PMID 11075995
- IL1R2 (interleukin 1 receptor type 2): ExTRI2 (2 up, 0 down); PMID 32505347
- INS: ExTRI2, GEREDB, NTNU Curated, Pavlidis2021 (5 up, 2 down); PMID 20943817, 10891400, 12426319, 9224716, 35979842, 28377501, 26211738, 34193609 and 2 more
- IRX3: ExTRI2, GEREDB (2 up, 0 down); PMID 11880342
- ISL1: ExTRI2; PMID 23342162, 19500363
- ISL2: ExTRI2; PMID 9247338
- ITGA4: Pavlidis2021; PMID 15161828
- IVL: Pavlidis2021; PMID 27818314
- KRT1: Pavlidis2021; PMID 27818314
- KRT10: Pavlidis2021; PMID 27818314
- KRT12: ExTRI2, TRRUST, GEREDB, Pavlidis2021, DoRothEA_A (8 up, 0 down); PMID 9856765, 10079137, 27818314, 26899008, 19393751, 16080917, 25417317, 21447684
- KRT15: ExTRI2; PMID 28649419
- KRT3: ExTRI2, Pavlidis2021 (2 up, 0 down); PMID 27818314, 26899008
- KRT8 (keratin 8): ExTRI2; PMID 22811268
- LDHA: ExTRI2; PMID 19347868
- LDHB: ExTRI2; PMID 19347868, 8876643
- LHX1: ExTRI2; PMID 11161479
- MAB21L1: ExTRI2, GEREDB (2 up, 0 down); PMID 12642482
- MAB21L2: ExTRI2, Pavlidis2021; PMID 19132093
- MAF: ExTRI2, GEREDB, Pavlidis2021 (10 up, 1 down); PMID 14521912, 11222774, 19223471, 21998302, 22403172, 15558475, 20592023, 15452066 and 1 more
- MAFA: ExTRI2, Pavlidis2021 (4 up, 0 down); PMID 20584984, 22403172, 15558475, 26191217, 18199433, 28377501
- MAFB: ExTRI2 (2 up, 1 down); PMID 20592023, 18199433, 16443760, 21824254
- MAPK1: ExTRI2; PMID 24454925
- MEIS2 (Meis homeobox 2): ExTRI2; PMID 17729288
- MET: TRRUST, Pavlidis2021, DoRothEA_A (5 up, 0 down); PMID 19651775
- MIR204: ExTRI2 (2 up, 0 down); PMID 23516376, 32070426, 24623969
- MITF: ExTRI2, TFactS, GOA (5 up, 0 down); PMID 12756174, 24875170, 25689933
- MMP9: ExTRI2, TFactS, Pavlidis2021 (9 up, 2 down); PMID 10885745, 14673159, 28624217, 24737483, 30362313, 37724397, 24185687, 16638998 and 1 more
- MOGAT2: ExTRI2 (2 up, 0 down); PMID 24195575, 27229137, 11358870, 25286939
- MSI1 (musashi RNA binding protein 1): ExTRI2 (2 up, 0 down); PMID 22230895, 19829014
- MYC: ExTRI2; PMID 25724657
- NES: ExTRI2 (2 up, 0 down); PMID 22230895, 19829014
- NEUROD1: ExTRI2, GEREDB; PMID 19223471, 33452745, 20592023, 21824254, 18973570
- NEUROD6: ExTRI2; PMID 17158062
- NEUROG2: ExTRI2, GEREDB, Pavlidis2021 (10 up, 1 down); PMID 12783797, 16237179, 26138486, 11502253, 26525840, 17399698, 23515312, 33452745 and 3 more
- NFIB: ExTRI2; PMID 36313423, 23933087, 26021864
- NFIC: ExTRI2; PMID 26021864
- NIN: ExTRI2; PMID 23862022
- NMI: ExTRI2; PMID 30521142
- NR2E1 (nuclear receptor subfamily 2 group E member 1): ExTRI2; PMID 24073291
- NRP1: ExTRI2; PMID 22492355
- NRP2: ExTRI2; PMID 22492355
- ODF2: ExTRI2, Pavlidis2021 (2 up, 0 down); PMID 25352170
- OLFM3: ExTRI2, TFactS, GEREDB, Pavlidis2021, DoRothEA_A (4 up, 1 down); PMID 16115881, 19132093
- ONECUT1: ExTRI2; PMID 25794677
- ONECUT2: ExTRI2; PMID 25794677
- PAK1IP1: ExTRI2; PMID 12036994
- PAX6: TFactS, SIGNOR, NTNU Curated, Pavlidis2021 (3 up, 0 down); PMID 17251190, 26138486
- PCP4: ExTRI2; PMID 12036994
- PCSK1: ExTRI2, TRRUST, SIGNOR, GEREDB, Pavlidis2021, DoRothEA_A (12 up, 1 down); PMID 19034419, 24047795, 23056534, 21922321, 25051441
- PCSK2: ExTRI2, GEREDB; PMID 19223471, 24047795, 22403172, 20592023
- PDX1: ExTRI2, Pavlidis2021 (2 up, 0 down); PMID 12052878, 26191217, 22403172, 18199433
- PLAGL1: ExTRI2; PMID 24073291
- PLCB1: ExTRI2; PMID 21494683
- PLEKHA1: ExTRI2; PMID 27617035
- POU3F4: ExTRI2; PMID 36313423, 23933087
- PPP1R1B: ExTRI2; PMID 18595732
- PROX1 (prospero homeobox 1): ExTRI2, TRRUST, GEREDB, Pavlidis2021 (3 up, 1 down); PMID 11554737, 12128206, 26138486, 27617035
- REG1B: ExTRI2; PMID 18192873
- RFPL1: ExTRI2, GOA (2 up, 0 down); PMID 20725088
- RIDA: ExTRI2; PMID 12485166
- RLBP1 (retinaldehyde binding protein 1): ExTRI2, Pavlidis2021 (6 up, 0 down); PMID 21996446, 17158062
- ROBO2: ExTRI2; PMID 26520399
- S100B: ExTRI2; PMID 26525840
- SATB2: ExTRI2; PMID 17158062
- SCGN (secretagogin, EF-hand calcium binding protein): ExTRI2; PMID 29910119
- SEMA3C: ExTRI2; PMID 12397112
- SEMA5A (semaphorin 5A): ExTRI2; PMID 12397112
- SFRP2: ExTRI2, GEREDB (3 up, 1 down); PMID 20027618, 11222670, 19570848, 10049573
- SHROOM3: ExTRI2 (2 up, 0 down); PMID 20081189
- SIX3: ExTRI2, TRRUST, Pavlidis2021 (12 up, 0 down); PMID 11554737, 12072567, 15558475, 16024294, 22230895, 11458394, 16303964, 8575305
- SIX6 (SIX homeobox 6): ExTRI2, GEREDB (3 up, 0 down); PMID 10781940, 19146846
- SLC1A2: ExTRI2, Pavlidis2021 (5 up, 0 down); PMID 26485579
- SLC2A2 (solute carrier family 2 member 2): ExTRI2 (2 up, 0 down); PMID 23610061, 22403172, 26191217, 28377501
- SLC30A8: ExTRI2; PMID 28377501
- SLIT1: ExTRI2, GEREDB; PMID 19258013, 19115401
- SLIT2: ExTRI2; PMID 19115401
- SLTM: ExTRI2 (2 up, 0 down); PMID 19651775
- SMAD3: ExTRI2; PMID 30594196
- SNAP25: ExTRI2; PMID 34534285
- SNCA: ExTRI2; PMID 23342162
- SOST: ExTRI2, Pavlidis2021 (5 up, 0 down); PMID 23529217
- SOX1: ExTRI2; PMID 19723505, 24128663
- SOX11 (SRY-box transcription factor 11): ExTRI2 (2 up, 0 down); PMID 18423449, 24886874, 23933087
- SOX2: ExTRI2, TFactS, NTNU Curated, Pavlidis2021 (8 up, 1 down); PMID 18287938, 16118513, 19570848, 29980786, 17825048, 11714669
- SP8: ExTRI2; PMID 24948600
- SPAG5: ExTRI2, Pavlidis2021; PMID 19132093, 22031545
- SST: ExTRI2, TFactS (4 up, 1 down); PMID 10094480, 27941241, 24947582, 9224716, 10319322
- STAR: ExTRI2 (2 up, 0 down); PMID 21971485
- SYT14: ExTRI2; PMID 34534285
- TCF4: ExTRI2, GEREDB (2 up, 0 down); PMID 9784592, 10804178
- TCF7L2: Pavlidis2021; PMID 9784592
- TFAP2C: ExTRI2; PMID 17158062
- TFEC: Pavlidis2021 (3 up, 0 down); PMID 22792072
- TGFB2: ExTRI2, CytReg, Pavlidis2021 (6 up, 0 down); PMID 19132093, 27771509
- TH: ExTRI2; PMID 10964956
- TKT: Pavlidis2021; PMID 27818314
- TLX3: ExTRI2; PMID 27452274
- TP53: ExTRI2; PMID 16425216
- TRIM11: ExTRI2, GEREDB; PMID 18628401
- TRPC6: ExTRI2 (3 up, 0 down); PMID 32124922
- TRPM3: ExTRI2, Pavlidis2021 (1 up, 1 down); PMID 24623969, 23516376, 23342162, 32070426
- TSHZ2: ExTRI2; PMID 27617035
- TUBA1B: ExTRI2; PMID 16425216
- UCP2: ExTRI2; PMID 12401727
- UNC5A: ExTRI2; PMID 20082710
- VCAN: ExTRI2, Pavlidis2021; PMID 19132093
- VSX1: ExTRI2; PMID 28082864
- VSX2: ExTRI2 (3 up, 0 down); PMID 22230895, 24073291, 35831950
- WIF1: ExTRI2; PMID 21447684
- WNT7B: ExTRI2 (2 up, 0 down); PMID 11222670, 9247338
- ZBTB16: ExTRI2; PMID 31027502
- ZNF536: ExTRI2; PMID 27617035

Repressed targets (88):
- MMP2 (matrix metallopeptidase 2): ExTRI2, TRRUST, NTNU Curated, DoRothEA_A (4 up, 11 down); PMID 17047041, 30362313, 24737483, 19618119, 24185687, 23970099, 37724397
- CCND1 (cyclin D1): ExTRI2 (1 up, 2 down); PMID 34459131, 24454925, 29599703, 30312604
- NKX2-2 (NK2 homeobox 2): ExTRI2 (0 up, 2 down); PMID 11880342, 10217145
- RB1 (RB transcriptional corepressor 1): ExTRI2; PMID 24454925, 23622063
- CDH2 (cadherin 2): ExTRI2, GEREDB (2 up, 1 down); PMID 19666824, 32693820
- TBR1 (T-box brain transcription factor 1): ExTRI2; PMID 23353076, 18973570
- NTN1 (netrin 1): ExTRI2 (0 up, 2 down); PMID 10964956, 19115401
- NPPA (natriuretic peptide A): ExTRI2; PMID 15110720
- CDH1 (cadherin 1): ExTRI2; PMID 31024010
- DKK3 (dickkopf Wnt signaling pathway inhibitor 3): ExTRI2, Pavlidis2021 (8 up, 8 down); PMID 25029272, 22792072, 22384097
- CRYBB1 (crystallin beta B1): NTNU Curated (0 up, 2 down); PMID 14707122, 9710641
- MIR335 (microRNA 335): ExTRI2; PMID 24737483
- KLK3 (kallikrein related peptidase 3): NTNU Curated; PMID 19790232
- CASP9 (caspase 9): ExTRI2; PMID 32880389
- CRX (cone-rod homeobox): ExTRI2 (0 up, 2 down); PMID 19004853, 28993200
- NUP62 (nucleoporin 62): ExTRI2; PMID 32880389
- CCNL2 (cyclin L2): ExTRI2; PMID 23622063
- SLC16A1 (solute carrier family 16 member 1): ExTRI2; PMID 28377501
- FN1 (fibronectin 1): ExTRI2; PMID 32505347
- BMP7 (bone morphogenetic protein 7): ExTRI2; PMID 10049573
- ATOH7 (atonal bHLH transcription factor 7): ExTRI2, Pavlidis2021 (4 up, 1 down); PMID 19208436, 17900924, 9806930
- AR (androgen receptor): ExTRI2 (0 up, 3 down); PMID 21935435, 19790232
- PSMA5 (proteasome 20S subunit alpha 5): ExTRI2; PMID 9528779
- NPEPPS (aminopeptidase puromycin sensitive): ExTRI2; PMID 19790232
- GCK (glucokinase): ExTRI2, TFactS, Pavlidis2021, DoRothEA_A (3 up, 1 down); PMID 12426319, 22778220, 28377501
- ELP4 (elongator acetyltransferase complex subunit 4): ExTRI2; PMID 11889558, 21321669, 26419218
- PAX3 (paired box 3): ExTRI2, NTNU Curated (0 up, 2 down); PMID 22111909
- GHRL (ghrelin and obestatin prepropeptide): ExTRI2 (0 up, 2 down); PMID 16122727, 26658466
- VEGFA (vascular endothelial growth factor A): ExTRI2, GEREDB, NTNU Curated (2 up, 10 down); PMID 19618119, 23970099, 22384097
- COL10A1 (collagen type X alpha 1 chain): ExTRI2; PMID 28670366
- TRIM44 (TRIM family member 44): ExTRI2; PMID 11866432, 35791108
- NFIA (nuclear factor I A): ExTRI2 (1 up, 1 down); PMID 17158062, 26021864, 29485116
- RELN (reelin): ExTRI2 (2 up, 1 down); PMID 17666047, 12764029
- ARSB (arylsulfatase B): ExTRI2; PMID 30191603
- BMP6 (bone morphogenetic protein 6): ExTRI2; PMID 30982140
- GSX2 (GS homeobox 2): ExTRI2, Pavlidis2021 (0 up, 2 down); PMID 26138486
- DCTN6 (dynactin subunit 6): ExTRI2; PMID 29112933
- DNASE2B (deoxyribonuclease 2 beta): ExTRI2; PMID 21118511
- ADH7 (alcohol dehydrogenase 7 (class IV), mu or sigma polypeptide): ExTRI2 (1 up, 1 down); PMID 34954205, 30292490, 34827649
- HES5 (hes family bHLH transcription factor 5): ExTRI2; PMID 21501682, 11866432
- DBX2 (developing brain homeobox 2): ExTRI2; PMID 11880342
- BMPR1B (bone morphogenetic protein receptor type 1B): ExTRI2; PMID 12117821
- ACTA2 (actin alpha 2, smooth muscle): ExTRI2; PMID 32505347
- ADAM19 (ADAM metallopeptidase domain 19): ExTRI2; PMID 32693820
- PAX5 (paired box 5): ExTRI2; PMID 10804178
- CDK1 (cyclin dependent kinase 1): ExTRI2; PMID 24939714
- CDK6 (cyclin dependent kinase 6): ExTRI2, NTNU Curated, Pavlidis2021 (0 up, 8 down); PMID 23622063, 30498434
- FEZF2 (FEZ family zinc finger 2): ExTRI2, Pavlidis2021 (0 up, 2 down); PMID 26138486
- RUNX2 (RUNX family transcription factor 2): ExTRI2; PMID 28670366
- SHH (sonic hedgehog signaling molecule): ExTRI2 (1 up, 6 down); PMID 25176648, 11050125, 24528677, 19258013
- PCSK1N (proprotein convertase subtilisin/kexin type 1 inhibitor): ExTRI2, NTNU Curated (0 up, 6 down); PMID 23056534, 23342162
- EN1 (engrailed homeobox 1): ExTRI2 (0 up, 4 down); PMID 10804178, 14762144, 11880342
- FGF19 (fibroblast growth factor 19): ExTRI2, Pavlidis2021 (0 up, 3 down); PMID 22792072
- PCNA (proliferating cell nuclear antigen): ExTRI2; PMID 24939714
- LEF1 (lymphoid enhancer binding factor 1): ExTRI2; PMID 19393751
- ASCL1 (achaete-scute family bHLH transcription factor 1): ExTRI2, Pavlidis2021 (0 up, 2 down); PMID 26138486, 11003836
- DCDC1 (doublecortin domain containing 1): ExTRI2; PMID 21321669
- GH1 (growth hormone 1): ExTRI2, GEREDB; PMID 15161860, 10451227
- NEUROG1 (neurogenin 1): ExTRI2; PMID 16364898
- TMPRSS2 (transmembrane serine protease 2): ExTRI2 (0 up, 2 down); PMID 34653711
- ARX (aristaless related homeobox): ExTRI2; PMID 21880149
- HESX1 (HESX homeobox 1): ExTRI2; PMID 15110720
- SMAD4 (SMAD family member 4): ExTRI2 (1 up, 1 down); PMID 20735985, 24504874
- PAX7 (paired box 7): ExTRI2; PMID 10804178, 17091300
- EN2 (engrailed homeobox 2): ExTRI2; PMID 10804178
- FMNL2 (formin like 2): ExTRI2, Pavlidis2021 (3 up, 1 down); PMID 29090051
- CDCA7 (cell division cycle associated 7): ExTRI2 (0 up, 2 down); PMID 28583079
- ADAM10 (ADAM metallopeptidase domain 10): ExTRI2; PMID 37724397
- BCL2 (BCL2 apoptosis regulator): ExTRI2; PMID 24939714
- AKT1 (AKT serine/threonine kinase 1): ExTRI2 (1 up, 1 down); PMID 31024010, 18448636, 28332226
- CAT (catalase): ExTRI2 (1 up, 2 down); PMID 21827848, 26525840, 28097163, 22583899, 23727260
- MIR124-3 (microRNA 124-3): ExTRI2; PMID 24773074
- CTNNB1 (catenin beta 1): ExTRI2 (1 up, 1 down); PMID 19393751, 29079753
- BARHL2 (BarH like homeobox 2): ExTRI2; PMID 27887593
- DNAJC24 (DnaJ heat shock protein family (Hsp40) member C24): ExTRI2 (1 up, 1 down); PMID 21321669, 30572005
- SPHK1 (sphingosine kinase 1): ExTRI2; PMID 28184912, 22384097
- PARP1 (poly(ADP-ribose) polymerase 1): ExTRI2; PMID 32880389
- PAX2 (paired box 2): ExTRI2, GEREDB, NTNU Curated, Pavlidis2021 (0 up, 11 down); PMID 11003833, 12721955, 10804178, 18700968, 27555585
- PDHX (pyruvate dehydrogenase complex component X): TRRUST, TFactS, DoRothEA_A (0 up, 2 down); PMID 12783165
- OLIG2 (oligodendrocyte transcription factor 2): ExTRI2, Pavlidis2021 (0 up, 5 down); PMID 21698109
- ARAP1 (ArfGAP with RhoGAP domain, ankyrin repeat and PH domain 1): ExTRI2; PMID 24439111
- CDKN1B (cyclin dependent kinase inhibitor 1B): ExTRI2, Pavlidis2021 (4 up, 1 down); PMID 17157287, 29112933
- ZEB2 (zinc finger E-box binding homeobox 2): ExTRI2 (1 up, 1 down); PMID 31024010, 27385012
- IMMP1L (inner mitochondrial membrane peptidase subunit 1): ExTRI2 (1 up, 1 down); PMID 21321669, 30572005
- TGFB1 (transforming growth factor beta 1): ExTRI2 (0 up, 3 down); PMID 32505347, 36069979, 26525840, 33260622
- LATS2 (large tumor suppressor kinase 2): ExTRI2; PMID 34459131
- B3GAT1 (beta-1,3-glucuronyltransferase 1): ExTRI2; PMID 11737148
- IGKV2D-26 (immunoglobulin kappa variable 2D-26): ExTRI2; PMID 10954416, 23727260

Targets with no sign in the literature, given a positive sign by the database's default rules (95):
- ACE2 (angiotensin converting enzyme 2): ExTRI2; PMID 34653711
- ADAM17 (ADAM metallopeptidase domain 17): ExTRI2; PMID 27583466
- ALDOC (aldolase, fructose-bisphosphate C): TFactS
- ANKRD2 (ankyrin repeat domain 2): ExTRI2; PMID 22016770
- ATF1 (activating transcription factor 1): ExTRI2; PMID 12485166
- BMP4 (bone morphogenetic protein 4): ExTRI2; PMID 27771509
- BRAF (B-Raf proto-oncogene, serine/threonine kinase): ExTRI2; PMID 32258485
- BRD3 (bromodomain containing 3): ExTRI2; PMID 33260622
- CDC42EP4 (CDC42 effector protein 4): ExTRI2; PMID 30240734
- CHRNA3 (cholinergic receptor nicotinic alpha 3 subunit): ExTRI2; PMID 27452274
- CNBP (CCHC-type zinc finger nucleic acid binding protein): GEREDB; PMID 19830785
- CR1 (complement C3b/C4b receptor 1 (Knops blood group)): ExTRI2; PMID 21998302
- CREB1 (cAMP responsive element binding protein 1): ExTRI2; PMID 23168992
- CRTAP (cartilage associated protein): ExTRI2; PMID 22384097
- CSF2 (colony stimulating factor 2): ExTRI2; PMID 26839365
- CTNND1 (catenin delta 1): GEREDB; PMID 16973151, 20074565
- CXCL12 (C-X-C motif chemokine ligand 12): ExTRI2; PMID 34123594
- CYP4F3 (cytochrome P450 family 4 subfamily F member 3): ExTRI2; PMID 34123594
- DACH2 (dachshund family transcription factor 2): ExTRI2; PMID 11287190
- DKK1 (dickkopf Wnt signaling pathway inhibitor 1): ExTRI2, GEREDB; PMID 20027618
- DLX1 (distal-less homeobox 1): ExTRI2; PMID 11003836
- DLX2 (distal-less homeobox 2): ExTRI2; PMID 16766714
- EDN1 (endothelin 1): ExTRI2; PMID 22384097
- EFNA2 (ephrin A2): ExTRI2; PMID 17091300
- EFNB2 (ephrin B2): ExTRI2; PMID 23342162
- EPHB2 (EPH receptor B2): ExTRI2; PMID 22384097
- EXT2 (exostosin glycosyltransferase 2): ExTRI2; PMID 9110175
- FAT4 (FAT atypical cadherin 4): ExTRI2; PMID 23342162
- FGF8 (fibroblast growth factor 8): GEREDB; PMID 15855760, 17381541
- FOSL2 (FOS like 2, AP-1 transcription factor subunit): ExTRI2; PMID 37856539
- FOXC1 (forkhead box C1): ExTRI2; PMID 27771509, 35791108
- FOXD3 (forkhead box D3): ExTRI2; PMID 35791108
- FUT9 (fucosyltransferase 9): ExTRI2, GEREDB; PMID 11675393
- GAA (alpha glucosidase): ExTRI2; PMID 23342162
- GDF10 (growth differentiation factor 10): ExTRI2; PMID 30240734
- GDI2 (GDP dissociation inhibitor 2): ExTRI2; PMID 12485166
- GRB2 (growth factor receptor bound protein 2): ExTRI2; PMID 33260622
- GSK3B (glycogen synthase kinase 3 beta): ExTRI2; PMID 34428276
- HAS2 (hyaluronan synthase 2): ExTRI2, NTNU Curated; PMID 23342162
- HOXA9 (homeobox A9): ExTRI2; PMID 30674274
- HRAS (HRas proto-oncogene, GTPase): ExTRI2; PMID 33260622
- HSPB1 (heat shock protein family B (small) member 1): ExTRI2; PMID 22750029
- IGF1 (insulin like growth factor 1): ExTRI2; PMID 29079753
- IGFBP5 (insulin like growth factor binding protein 5): ExTRI2; PMID 19132093
- IGKV1D-27 (immunoglobulin kappa variable 1D-27 (pseudogene)): ExTRI2; PMID 15161828
- INSM1 (INSM transcriptional repressor 1): ExTRI2; PMID 16511571
- ITGA5 (integrin subunit alpha 5): TRRUST, TFactS, DoRothEA_A; PMID 10954416
- ITGB1 (integrin subunit beta 1): ExTRI2, TRRUST, TFactS, DoRothEA_A; PMID 10954416
- ITGB3 (integrin subunit beta 3): ExTRI2; PMID 29855470
- KCNJ6 (potassium inwardly rectifying channel subfamily J member 6): ExTRI2; PMID 23261870
- KIF1B (kinesin family member 1B): ExTRI2; PMID 23342162
- KLK8 (kallikrein related peptidase 8): ExTRI2; PMID 22384097
- KRAS (KRas proto-oncogene, GTPase): ExTRI2; PMID 29410288
- L1CAM (L1 cell adhesion molecule): ExTRI2, TFactS; PMID 7917011
- LHX2 (LIM homeobox 2): GEREDB; PMID 19146846
- LHX6 (LIM homeobox 6): ExTRI2; PMID 11050125
- MAPT (microtubule associated protein tau): ExTRI2; PMID 34428276
- MIR135B (microRNA 135b): ExTRI2; PMID 24802670
- MSX1 (msh homeobox 1): ExTRI2; PMID 7789273
- MTMR2 (myotubularin related protein 2): ExTRI2; PMID 23342162
- NANOG (Nanog homeobox): DoRothEA_A
- NAV1 (neuron navigator 1): ExTRI2, NTNU Curated; PMID 23342162
- NCAM1 (neural cell adhesion molecule 1): ExTRI2; PMID 9037076, 22384097
- NECAB2 (N-terminal EF-hand calcium binding protein 2): DoRothEA_A
- NETO2 (neuropilin and tolloid like 2): ExTRI2; PMID 34123594
- NGEF (neuronal guanine nucleotide exchange factor): ExTRI2; PMID 22384097
- NKX2-1 (NK2 homeobox 1): ExTRI2, GEREDB; PMID 11050125
- NKX6-1 (NK6 homeobox 1): ExTRI2; PMID 22403172
- NPY (neuropeptide Y): ExTRI2; PMID 15142957
- OTX2 (orthodenticle homeobox 2): ExTRI2; PMID 25689933
- PALM (paralemmin): ExTRI2, TFactS, GEREDB; PMID 15969763, 12485166
- PAX4 (paired box 4): ExTRI2; PMID 12426319
- PLCB4 (phospholipase C beta 4): ExTRI2; PMID 21494683
- POU4F2 (POU class 4 homeobox 2): ExTRI2; PMID 24799426
- POU5F1 (POU class 5 homeobox 1): DoRothEA_A
- RABGGTB (Rab geranylgeranyltransferase subunit beta): ExTRI2; PMID 33260622
- RASA1 (RAS p21 protein activator 1): ExTRI2; PMID 29787792
- RCN1 (reticulocalbin 1): ExTRI2; PMID 27583466
- ROR1 (ROR family WNT receptor 1): ExTRI2; PMID 21494683
- SEMA5B (semaphorin 5B): ExTRI2; PMID 32999322
- SFRP1 (secreted frizzled related protein 1): ExTRI2, GEREDB; PMID 20027618
- SMARCA4 (SWI/SNF related BAF chromatin remodeling complex subunit ATPase 4): ExTRI2; PMID 12485166
- SOX9 (SRY-box transcription factor 9): ExTRI2; PMID 29986868
- SPINK7 (serine peptidase inhibitor Kazal type 7): ExTRI2; PMID 30292490
- SPOCK1 (SPARC (osteonectin), cwcv and kazal like domains proteoglycan 1): ExTRI2; PMID 19132093
- SPON1 (spondin 1): ExTRI2; PMID 19132093
- SULF1 (sulfatase 1): ExTRI2, GEREDB; PMID 19258013
- TCN1 (transcobalamin 1): ExTRI2; PMID 34123594
- TFF3 (trefoil factor 3): TFactS
- TGFBI (transforming growth factor beta induced): ExTRI2; PMID 22384097
- TNC (tenascin C): ExTRI2, GEREDB; PMID 17264084, 9856459
- TXNIP (thioredoxin interacting protein): ExTRI2; PMID 26534922
- UNC5C (unc-5 netrin receptor C): ExTRI2; PMID 10409504
- WNT5A (Wnt family member 5A): ExTRI2; PMID 31024010
- ZHX2 (zinc fingers and homeoboxes 2): ExTRI2; PMID 37436500
